Physiological functions of the various kinases included in the PKR/p38/RIPK1 pathway
The PKR/P38/RIPK1 Signaling Pathway as a Therapeutic Target in Alzheimer’s Disease. Jacques Hugon, et al. Int J Mol Sci. 2021 Mar;22(6):3136. PMC8003462, F1

(A) Physiological functions of the various kinases included in the PKR/p38/RIPK1 pathway. PKR controls the initiation of protein translation, the partial replication of viruses during infections, and is involved in the modulation of inflammatory signals associated with innate immunity and apoptosis. p38 is implicated in cell proliferation and cell death as well as inflammatory pathways. RIPK1 controls necroptosis (associated with RIPK3) and modulates cytokine release and inflammation. (B) Pathological consequences of the activation of the PKR/p38/RIPK1 pathway during neuronal stress and Alzheimer’s disease (AD). The abnormal activation of this pathway in the brain is linked to Aβ oligomers’ accumulation in AD brains and can lead to increased levels of beta-site APP cleaving enzyme 1BACE1, inducing more Aβ synthesis, and to enhanced synthesis of the tau protein and its abnormal phosphorylation. In addition, neuroinflammatory, apoptosis, and necroptosis signals are highly exacerbated upon activation of the PKR/p38/RIPK1 pathological signaling pathway in AD. Note: Eukaryotic translation initiation factor 2-alpha kinase 2 (PKR); receptor-interacting serine/threonine-protein kinase 1 (RIPK1); receptor-interacting serine/threonine-protein kinase 3 (RIPK3); dual specificity mitogen-activated protein kinase kinase 6 (MKK6); MAP kinase-activated protein kinase 2 (MK2).

Text mining of the figure suggests these Homo sapiens genes: RIPK1, EIF2A, BACE1
